6-aminohexanoate-cyclic-dimer hydrolase
KEGG ortholog K01471
Symbol: nylA
EC: 3.5.2.12

Reactions catalysed
* 1,8-Diazacyclotetradecane-2,9-dione + H2O <=> N-(6-Aminohexanoyl)-6-aminohexanoate (R03448)

Pathways
* Caprolactam degradation (map00930)
* Microbial metabolism in diverse environments (map01120)

Functional classification
* Enzymes > 3. Hydrolases > 3.5  Acting on carbon-nitrogen bonds, other than peptide bonds > 3.5.2  In cyclic amides > 3.5.2.12  6-aminohexanoate-cyclic-dimer hydrolase

Cross-references
* GO: 0019874

References
* Negoro S. Biodegradation of nylon oligomers. Appl Microbiol Biotechnol 54:461-6 (2000) doi:10.1007/s002530000434
* Tsuchiya K et al. High homology between 6-aminohexanoate-cyclic-dimer hydrolases of Flavobacterium and Pseudomonas strains. J Bacteriol 171:3187-91 (1989) PMID:2722746
